Pathway figure: General scheme illustrating the potential mechanistic pathway of Notch signaling in the pathogenesis of pulmonary fibrosis
Paper: Notch3: A New Culprit in Fibrotic Lung Disease. Prathibha R. Gajjala, et al. Am J Respir Cell Mol Biol. 2021 Apr;64(4):403-404. PMC8008798, F1
Possible Homo sapiens genes, matched automatically to the figure's text: JAG1, MAML3, MAML2, MAML1, RBPJ

Caption: A general scheme illustrating the potential mechanistic pathway of Notch signaling in the pathogenesis of pulmonary fibrosis. The current study demonstrates that Notch3 is upregulated in fibroblasts and promotes myofibroblast transformation and survival, which is involved in excessive collagen deposition in the lung parenchyma. Black arrows highlight positive regulation. Perpendicular line highlights negative regulation. Dll = Delta-like ligand; Jag = Jagged ligand; Maml = mastermind-like protein; NICD = the intracellular domain of the Notch protein; ON = transcriptional activation; P300 = histone acetyltransferase p300; Rbp = recombination signal binding protein.
